MNXR167407: reaction in the MetaNetX namespace

Reaction: octadecanoyl-CoA + 2-(9Z-octadecenoyl)-glycerol = 1-octadecanoyl-2-(9Z-octadecenoyl)-sn-glycerol + CoA
Mass and charge balanced.
Compounds:
- octadecanoyl-CoA (MNXM1104352; chebi:57394), C39H66N7O17P3S, charge -4, SMILES CCCCCCCCCCCCCCCCCC(=O)SCCNC(=O)CCNC(=O)[C@H](O)C(C)(C)COP(=O)([O-])OP(=O)([O-])OC[C@H]1O[C@@H](N2C=NC3=C2N=CN=C3N)[C@H](O)[C@@H]1OP(=O)([O-])[O-]
- 2-(9Z-octadecenoyl)-glycerol (MNXM12267; chebi:73990), C21H40O4, charge 0, SMILES CCCCCCCC/C=C\CCCCCCCC(=O)OC(CO)CO
- 1-octadecanoyl-2-(9Z-octadecenoyl)-sn-glycerol (MNXM150136; chebi:75468), C39H74O5, charge 0, SMILES CCCCCCCC/C=C\CCCCCCCC(=O)O[C@@H](CO)COC(=O)CCCCCCCCCCCCCCCCC
- CoA (MNXM727276; chebi:57287), C21H32N7O16P3S, charge -4, SMILES CC(C)(COP(=O)([O-])OP(=O)([O-])OC[C@H]1O[C@@H](N2C=NC3=C2N=CN=C3N)[C@H](O)[C@@H]1OP(=O)([O-])[O-])[C@@H](O)C(=O)NCCC(=O)NCCS

The same reaction in each source database:
- Rhea 38075: 2-(9Z-octadecenoyl)-glycerol + octadecanoyl-CoA = 1-octadecanoyl-2-(9Z-octadecenoyl)-sn-glycerol + CoA
- Rhea 77287: 2-(9Z-octadecenoyl)-glycerol + octadecanoyl-CoA = 1-octadecanoyl-2-(9Z-octadecenoyl)-glycerol + CoA
